UBP3-BRE5 ubiquitin hydrolase complex
Organism: Saccharomyces cerevisiae S288C
Complex Portal accession: CPX-1412
Also called: Bre5/Ubp3 ubiquitin protease complex; Ubp3-Bre5 deubiquitination complex
Assembly: Heterotetramer

Specifically deubiquitylates and consequently controls the expression level of the SEC23 (P15303) and SEC27 (P41811) subunits of the COPII (CPX-2523) and COPI complexes that regulate anterograde and retrograde transport between the endoplasmic reticulum and the Golgi apparatus respectively. Also required for the assmbly of nonmembranous ribonucleoprotein stress granules. Inhibits mitophagy but promotes other types of autophagy, including ribophagy. The complex translocates dynamically from the cytosol to the mitochondria upon induction of mitophagy.

Properties: The UBP3 N-terminal domain adopts a novel L-shaped beta-sheet-turn-alpha-helix topology that interacts with the BRE5 NTF2-like domain (IPR018222).

Gene Ontology: Ubp3-Bre5 deubiquitination complex (GO:1990861); stress granule assembly (GO:0034063); ribophagy (GO:0034517); negative regulation of mitophagy (GO:1901525); cytosol (GO:0005829); mitochondrion (GO:0005739); ubiquitin-like protein-specific protease activity (GO:0019783); regulation of ER to Golgi vesicle-mediated transport (GO:0060628); regulation of retrograde vesicle-mediated transport, Golgi to ER (GO:2000156)

Components:
BRE5 (UBP3-associated protein BRE5, UniProt P53741), 2 copies
UBP3 (Ubiquitin carboxyl-terminal hydrolase 3, UniProt Q01477), 2 copies

EC: 3.4.19.12
PDB structures: 2QIY
Evidence: physical interaction evidence used in manual assertion (ECO:0000353); intact:EBI-16591601